GTPase - Dynamin-like Mitochondrial Fusion/Fission (GTPase) Superfamily (Transporter Classification Database)

The Dynamin-like GTPase Family includes proteins from many multi-component transport systems, some of them involved in organelle fusion and fission. They are found within TC families 1.I.1, 1.N.6, 1.R.1, 8.A.34 and 9.A.63.